Pathway: (S)-3-hydroxy-3-methylglutaryl-CoA degradation
Organism: Pseudomonas mevalonii

Class: Metabolic intermediate metabolism

Sub-pathway: acetoacetate from (S)-3-hydroxy-3-methylglutaryl-CoA
Step 1 of 1: Hydroxymethylglutaryl-CoA lyase, gene mvaB, UniProt P13703, EC 4.1.3.4
  (3S)-3-hydroxy-3-methylglutaryl-CoA = acetoacetate + acetyl-CoA [RHEA:24404]
